amyloid beta-protein (1-42)
Rattus norvegicus, Comparative Toxicogenomics Database, MeSH C075222

Amyloid beta-protein (1-42) results in decreased expression of protein:
- Ddit3, Dlg4, Hspd1, Mfn1, Mfn2, Opa1, Pink1, Prkn, Sirt3, Syp (PMID 34752757)
- Atp5f1a, mt-Co1, Sdhb, Uqcrc2 (PMID 35868426)
- Gpx4, Tfrc (PMID 38108610)
- Ppp1ca, Ppp2ca (PMID 36474082)

Amyloid beta-protein (1-42) results in increased expression of mRNA:
- Grin2a, Grin2b, Il1b, Il6, Nfkb1, Tnf (PMID 34111468)
- Acsl4 (PMID 38108610)

Amyloid beta-protein (1-42) results in decreased expression of mRNA:
- Gpx4, Tfrc (PMID 38108610)
- Bdnf (PMID 35174932)
- Chrna7 (PMID 34111468)

Amyloid beta-protein (1-42) results in increased expression of protein:
- Acsl4 (PMID 38108610)
- Cdk5 (PMID 36474082)
- Dnm1l (PMID 34752757)

Amyloid beta-protein (1-42) results in decreased activity of protein:
- Cat (PMID 34111468)
- Sod2 (PMID 34752757)

Amyloid beta-protein (1-42) results in increased phosphorylation of protein:
- Gsk3b, Mapt (PMID 36474082)

Amyloid beta-protein (1-42) results in increased activity of protein:
- Ache (PMID 35868426)

Interactions in context:
- Pramipexole inhibits the reaction [amyloid beta-protein (1-42) results in increased activity of ACHE protein] (PMID 35868426)
- Betaine inhibits the reaction [amyloid beta-protein (1-42) results in increased expression of ACSL4 mRNA] (PMID 38108610)
- Betaine inhibits the reaction [amyloid beta-protein (1-42) results in increased expression of ACSL4 protein] (PMID 38108610)
- boric acid inhibits the reaction [amyloid beta-protein (1-42) results in increased expression of ACSL4 mRNA] (PMID 38108610)
- boric acid inhibits the reaction [amyloid beta-protein (1-42) results in increased expression of ACSL4 protein] (PMID 38108610)
- [Aluminum Chloride results in increased expression of APP protein] which results in increased abundance of amyloid beta-protein (1-42) (PMID 33130240)
- Melatonin inhibits the reaction [[Aluminum Chloride results in increased expression of APP protein] which results in increased abundance of amyloid beta-protein (1-42)] (PMID 33130240)
- Pramipexole inhibits the reaction [amyloid beta-protein (1-42) results in decreased expression of ATP5F1A protein] (PMID 35868426)
- alpha-pinene inhibits the reaction [amyloid beta-protein (1-42) results in decreased expression of BDNF mRNA] (PMID 35174932)
- alpha-pinene inhibits the reaction [amyloid beta-protein (1-42) results in decreased activity of CAT protein] (PMID 35174932)
- honokiol inhibits the reaction [amyloid beta-protein (1-42) results in decreased activity of CAT protein] (PMID 34752757)
- Linoleic Acid inhibits the reaction [amyloid beta-protein (1-42) results in decreased activity of CAT protein] (PMID 34111468)
- SIRT3 protein affects the reaction [honokiol inhibits the reaction [amyloid beta-protein (1-42) results in decreased activity of CAT protein]] (PMID 34752757)
- Donepezil inhibits the reaction [amyloid beta-protein (1-42) results in increased expression of CDK5 protein] (PMID 36474082)
- Kai-Xin-San inhibits the reaction [amyloid beta-protein (1-42) results in increased expression of CDK5 protein] (PMID 36474082)
- alpha-pinene inhibits the reaction [amyloid beta-protein (1-42) results in decreased expression of CHRNA7 mRNA] (PMID 35174932)
- Linoleic Acid inhibits the reaction [amyloid beta-protein (1-42) results in decreased expression of CHRNA7 mRNA] (PMID 34111468)
- honokiol inhibits the reaction [amyloid beta-protein (1-42) results in decreased expression of DDIT3 protein] (PMID 34752757)
- SIRT3 protein affects the reaction [honokiol inhibits the reaction [amyloid beta-protein (1-42) results in decreased expression of DDIT3 protein]] (PMID 34752757)
- honokiol inhibits the reaction [amyloid beta-protein (1-42) results in decreased expression of DLG4 protein] (PMID 34752757)
- SIRT3 protein affects the reaction [honokiol inhibits the reaction [amyloid beta-protein (1-42) results in decreased expression of DLG4 protein]] (PMID 34752757)
- honokiol inhibits the reaction [amyloid beta-protein (1-42) results in increased expression of DNM1L protein] (PMID 34752757)
- SIRT3 protein affects the reaction [honokiol inhibits the reaction [amyloid beta-protein (1-42) results in increased expression of DNM1L protein]] (PMID 34752757)
- Betaine inhibits the reaction [amyloid beta-protein (1-42) results in decreased expression of GPX4 mRNA] (PMID 38108610)
- Betaine inhibits the reaction [amyloid beta-protein (1-42) results in decreased expression of GPX4 protein] (PMID 38108610)
- boric acid inhibits the reaction [amyloid beta-protein (1-42) results in decreased expression of GPX4 mRNA] (PMID 38108610)
- boric acid inhibits the reaction [amyloid beta-protein (1-42) results in decreased expression of GPX4 protein] (PMID 38108610)
- alpha-pinene inhibits the reaction [amyloid beta-protein (1-42) results in increased expression of GRIN2A mRNA] (PMID 35174932)
- Linoleic Acid inhibits the reaction [amyloid beta-protein (1-42) results in increased expression of GRIN2A mRNA] (PMID 34111468)
- alpha-pinene inhibits the reaction [amyloid beta-protein (1-42) results in increased expression of GRIN2B mRNA] (PMID 35174932)
- Linoleic Acid inhibits the reaction [amyloid beta-protein (1-42) results in increased expression of GRIN2B mRNA] (PMID 34111468)
- Donepezil inhibits the reaction [amyloid beta-protein (1-42) results in increased phosphorylation of GSK3B protein] (PMID 36474082)
- Kai-Xin-San inhibits the reaction [amyloid beta-protein (1-42) results in increased phosphorylation of GSK3B protein] (PMID 36474082)
- honokiol inhibits the reaction [amyloid beta-protein (1-42) results in decreased expression of HSPD1 protein] (PMID 34752757)
- SIRT3 protein affects the reaction [honokiol inhibits the reaction [amyloid beta-protein (1-42) results in decreased expression of HSPD1 protein]] (PMID 34752757)
- alpha-pinene inhibits the reaction [amyloid beta-protein (1-42) results in increased expression of IL1B mRNA] (PMID 35174932)
- Linoleic Acid inhibits the reaction [amyloid beta-protein (1-42) results in increased expression of IL1B mRNA] (PMID 34111468)
- alpha-pinene inhibits the reaction [amyloid beta-protein (1-42) results in increased expression of IL6 mRNA] (PMID 35174932)
- Linoleic Acid inhibits the reaction [amyloid beta-protein (1-42) results in increased expression of IL6 mRNA] (PMID 34111468)
- Donepezil inhibits the reaction [amyloid beta-protein (1-42) results in increased phosphorylation of MAPT protein] (PMID 36474082)
- Kai-Xin-San inhibits the reaction [amyloid beta-protein (1-42) results in increased phosphorylation of MAPT protein] (PMID 36474082)
- honokiol inhibits the reaction [amyloid beta-protein (1-42) results in decreased expression of MFN1 protein] (PMID 34752757)
- SIRT3 protein affects the reaction [honokiol inhibits the reaction [amyloid beta-protein (1-42) results in decreased expression of MFN1 protein]] (PMID 34752757)
- honokiol inhibits the reaction [amyloid beta-protein (1-42) results in decreased expression of MFN2 protein] (PMID 34752757)
- SIRT3 protein affects the reaction [honokiol inhibits the reaction [amyloid beta-protein (1-42) results in decreased expression of MFN2 protein]] (PMID 34752757)
- alpha-pinene inhibits the reaction [amyloid beta-protein (1-42) results in increased expression of NFKB1 mRNA] (PMID 35174932)
- Linoleic Acid inhibits the reaction [amyloid beta-protein (1-42) results in increased expression of NFKB1 mRNA] (PMID 34111468)
- honokiol inhibits the reaction [amyloid beta-protein (1-42) results in decreased expression of OPA1 protein] (PMID 34752757)
- SIRT3 protein affects the reaction [honokiol inhibits the reaction [amyloid beta-protein (1-42) results in decreased expression of OPA1 protein]] (PMID 34752757)
- honokiol inhibits the reaction [amyloid beta-protein (1-42) results in decreased expression of PINK1 protein] (PMID 34752757)
- SIRT3 protein affects the reaction [honokiol inhibits the reaction [amyloid beta-protein (1-42) results in decreased expression of PINK1 protein]] (PMID 34752757)
- Donepezil inhibits the reaction [amyloid beta-protein (1-42) results in decreased expression of PPP1CA protein] (PMID 36474082)
- Kai-Xin-San inhibits the reaction [amyloid beta-protein (1-42) results in decreased expression of PPP1CA protein] (PMID 36474082)
- Donepezil inhibits the reaction [amyloid beta-protein (1-42) results in decreased expression of PPP2CA protein] (PMID 36474082)
- Kai-Xin-San inhibits the reaction [amyloid beta-protein (1-42) results in decreased expression of PPP2CA protein] (PMID 36474082)
- honokiol inhibits the reaction [amyloid beta-protein (1-42) results in decreased expression of PRKN protein] (PMID 34752757)
- SIRT3 protein affects the reaction [honokiol inhibits the reaction [amyloid beta-protein (1-42) results in decreased expression of PRKN protein]] (PMID 34752757)
- Pramipexole inhibits the reaction [amyloid beta-protein (1-42) results in decreased expression of SDHB protein] (PMID 35868426)
- honokiol inhibits the reaction [amyloid beta-protein (1-42) results in decreased expression of SIRT3 protein] (PMID 34752757)
- SIRT3 protein affects the reaction [honokiol inhibits the reaction [amyloid beta-protein (1-42) results in decreased activity of SOD2 protein]] (PMID 34752757)
- SIRT3 protein affects the reaction [honokiol inhibits the reaction [amyloid beta-protein (1-42) results in decreased expression of SYP protein]] (PMID 34752757)
- honokiol inhibits the reaction [amyloid beta-protein (1-42) results in decreased activity of SOD2 protein] (PMID 34752757)
- honokiol inhibits the reaction [amyloid beta-protein (1-42) results in decreased expression of SYP protein] (PMID 34752757)
- Betaine inhibits the reaction [amyloid beta-protein (1-42) results in increased expression of TFRC mRNA] (PMID 38108610)
- Betaine inhibits the reaction [amyloid beta-protein (1-42) results in increased expression of TFRC protein] (PMID 38108610)
- boric acid inhibits the reaction [amyloid beta-protein (1-42) results in increased expression of TFRC mRNA] (PMID 38108610)
- boric acid inhibits the reaction [amyloid beta-protein (1-42) results in increased expression of TFRC protein] (PMID 38108610)
- alpha-pinene inhibits the reaction [amyloid beta-protein (1-42) results in increased expression of TNF mRNA] (PMID 35174932)
- Linoleic Acid inhibits the reaction [amyloid beta-protein (1-42) results in increased expression of TNF mRNA] (PMID 34111468)

Effects on cell and tissue processes:
- Piracetam inhibits the reaction [[[Sodium Chloride, Dietary co-treated with Cholesterol, Dietary co-treated with Coconut Oil] affects amyloid-beta metabolic process] which results in increased abundance of amyloid beta-protein (1-42)], in Serum (PMID 28441890)
- Piracetam inhibits the reaction [[[Sodium Chloride, Dietary co-treated with Cholesterol, Dietary co-treated with Coconut Oil] affects amyloid-beta metabolic process] which results in increased abundance of amyloid beta-protein (1-42)], in Brain (PMID 28441890)
- [Rosuvastatin Calcium co-treated with Piracetam] inhibits the reaction [[[Sodium Chloride, Dietary co-treated with Cholesterol, Dietary co-treated with Coconut Oil] affects amyloid-beta metabolic process] which results in increased abundance of amyloid beta-protein (1-42)], in Serum (PMID 28441890)
- [Rosuvastatin Calcium co-treated with Piracetam] inhibits the reaction [[[Sodium Chloride, Dietary co-treated with Cholesterol, Dietary co-treated with Coconut Oil] affects amyloid-beta metabolic process] which results in increased abundance of amyloid beta-protein (1-42)], in Brain (PMID 28441890)
- Rosuvastatin Calcium inhibits the reaction [[[Sodium Chloride, Dietary co-treated with Cholesterol, Dietary co-treated with Coconut Oil] affects amyloid-beta metabolic process] which results in increased abundance of amyloid beta-protein (1-42)], in Serum (PMID 28441890)
- Rosuvastatin Calcium inhibits the reaction [[[Sodium Chloride, Dietary co-treated with Cholesterol, Dietary co-treated with Coconut Oil] affects amyloid-beta metabolic process] which results in increased abundance of amyloid beta-protein (1-42)], in Brain (PMID 28441890)
- [[Sodium Chloride, Dietary co-treated with Cholesterol, Dietary co-treated with Coconut Oil] affects amyloid-beta metabolic process] which results in increased abundance of amyloid beta-protein (1-42), in Serum (PMID 28441890)
- [[Sodium Chloride, Dietary co-treated with Cholesterol, Dietary co-treated with Coconut Oil] affects amyloid-beta metabolic process] which results in increased abundance of amyloid beta-protein (1-42), in Brain (PMID 28441890)
- [[Vehicle Emissions results in increased abundance of Particulate Matter] which affects amyloid-beta metabolic process] which results in increased abundance of amyloid beta-protein (1-42), in Cerebral Cortex (PMID 33971107)
- Acetylcarnitine inhibits the reaction [amyloid beta-protein (1-42) results in increased apoptotic process], in Hippocampus, Neurons, Cells, Cultured (PMID 34164711)
- amyloid beta-protein (1-42) results in increased apoptotic process, in Hippocampus, Neurons, Cells, Cultured (PMID 34164711)
- Carnitine inhibits the reaction [amyloid beta-protein (1-42) results in increased apoptotic process], in Hippocampus, Neurons, Cells, Cultured (PMID 34164711)
- propionylcarnitine inhibits the reaction [amyloid beta-protein (1-42) results in increased apoptotic process], in Hippocampus, Neurons, Cells, Cultured (PMID 34164711)
- amyloid beta-protein (1-42) results in increased ATP metabolic process, in Hippocampus (PMID 35868426)
- [amyloid beta-protein (1-42) results in increased ATP metabolic process] which results in decreased abundance of Adenosine Triphosphate, in Hippocampus (PMID 35868426)
- Pramipexole inhibits the reaction [amyloid beta-protein (1-42) results in increased ATP metabolic process], in Hippocampus (PMID 35868426)
- Pramipexole inhibits the reaction [[amyloid beta-protein (1-42) results in increased ATP metabolic process] which results in decreased abundance of Adenosine Triphosphate], in Hippocampus (PMID 35868426)
- amyloid beta-protein (1-42) affects cellular iron ion homeostasis, in Brain, Synaptosomes (PMID 38108610)
- [amyloid beta-protein (1-42) affects cellular iron ion homeostasis] which results in increased abundance of Iron, in Brain, Synaptosomes (PMID 38108610)
- Betaine inhibits the reaction [[amyloid beta-protein (1-42) affects cellular iron ion homeostasis] which results in increased abundance of Iron], in Brain, Synaptosomes (PMID 38108610)
- boric acid inhibits the reaction [[amyloid beta-protein (1-42) affects cellular iron ion homeostasis] which results in increased abundance of Iron], in Brain, Synaptosomes (PMID 38108610)
- Acetylcarnitine inhibits the reaction [amyloid beta-protein (1-42) results in decreased cellular metabolic process], in Hippocampus, Neurons, Cells, Cultured (PMID 34164711)
- amyloid beta-protein (1-42) results in decreased cellular metabolic process, in Hippocampus, Neurons, Cells, Cultured (PMID 34164711)
- Carnitine inhibits the reaction [amyloid beta-protein (1-42) results in decreased cellular metabolic process], in Hippocampus, Neurons, Cells, Cultured (PMID 34164711)
- propionylcarnitine inhibits the reaction [amyloid beta-protein (1-42) results in decreased cellular metabolic process], in Hippocampus, Neurons, Cells, Cultured (PMID 34164711)
- amyloid beta-protein (1-42) results in increased DNA modification, in Brain, Synaptosomes (PMID 38108610)
- [amyloid beta-protein (1-42) results in increased DNA modification] which results in increased abundance of 8-Hydroxy-2'-Deoxyguanosine, in Brain, Synaptosomes (PMID 38108610)
- Betaine inhibits the reaction [[amyloid beta-protein (1-42) results in increased DNA modification] which results in increased abundance of 8-Hydroxy-2'-Deoxyguanosine], in Brain, Synaptosomes (PMID 38108610)
- boric acid inhibits the reaction [[amyloid beta-protein (1-42) results in increased DNA modification] which results in increased abundance of 8-Hydroxy-2'-Deoxyguanosine], in Brain, Synaptosomes (PMID 38108610)
- alpha-pinene inhibits the reaction [[amyloid beta-protein (1-42) affects glutathione metabolic process] which results in decreased abundance of Glutathione], in Hippocampus (PMID 35174932)
- amyloid beta-protein (1-42) affects glutathione metabolic process, in Hippocampus (PMID 34111468, 35174932)
- amyloid beta-protein (1-42) affects glutathione metabolic process, in Brain, Synaptosomes (PMID 38108610)
- [amyloid beta-protein (1-42) affects glutathione metabolic process] which results in decreased abundance of Glutathione, in Hippocampus (PMID 34111468, 35174932)
- [amyloid beta-protein (1-42) affects glutathione metabolic process] which results in decreased abundance of Glutathione, in Brain, Synaptosomes (PMID 38108610)
- amyloid beta-protein (1-42) results in increased glutathione metabolic process, in Hippocampus (PMID 35868426)
- [amyloid beta-protein (1-42) results in increased glutathione metabolic process] which results in decreased abundance of Glutathione, in Hippocampus (PMID 35868426)
- Betaine inhibits the reaction [[amyloid beta-protein (1-42) affects glutathione metabolic process] which results in decreased abundance of Glutathione], in Brain, Synaptosomes (PMID 38108610)
- boric acid inhibits the reaction [[amyloid beta-protein (1-42) affects glutathione metabolic process] which results in decreased abundance of Glutathione], in Brain, Synaptosomes (PMID 38108610)
- Linoleic Acid inhibits the reaction [[amyloid beta-protein (1-42) affects glutathione metabolic process] which results in decreased abundance of Glutathione], in Hippocampus (PMID 34111468)
- Pramipexole inhibits the reaction [amyloid beta-protein (1-42) results in increased glutathione metabolic process], in Hippocampus (PMID 35868426)
- Pramipexole inhibits the reaction [[amyloid beta-protein (1-42) results in increased glutathione metabolic process] which results in decreased abundance of Glutathione], in Hippocampus (PMID 35868426)
- alpha-pinene inhibits the reaction [[amyloid beta-protein (1-42) affects lipid catabolic process] which results in increased abundance of Malondialdehyde], in Hippocampus (PMID 35174932)
- amyloid beta-protein (1-42) affects lipid catabolic process, in Hippocampus (PMID 34111468, 35174932)
- [amyloid beta-protein (1-42) affects lipid catabolic process] which results in increased abundance of Malondialdehyde, in Hippocampus (PMID 34111468, 35174932)
- Linoleic Acid inhibits the reaction [[amyloid beta-protein (1-42) affects lipid catabolic process] which results in increased abundance of Malondialdehyde], in Hippocampus (PMID 34111468)
- amyloid beta-protein (1-42) results in increased lipid oxidation, in Hippocampus (PMID 35868426)
- amyloid beta-protein (1-42) results in increased lipid oxidation, in Brain, Synaptosomes (PMID 38108610)
- [amyloid beta-protein (1-42) results in increased lipid oxidation] which results in increased abundance of Malondialdehyde, in Brain, Synaptosomes (PMID 38108610)
- [amyloid beta-protein (1-42) results in increased lipid oxidation] which results in increased abundance of Thiobarbituric Acid Reactive Substances, in Hippocampus (PMID 35868426)
- Betaine inhibits the reaction [[amyloid beta-protein (1-42) results in increased lipid oxidation] which results in increased abundance of Malondialdehyde], in Brain, Synaptosomes (PMID 38108610)
- boric acid inhibits the reaction [[amyloid beta-protein (1-42) results in increased lipid oxidation] which results in increased abundance of Malondialdehyde], in Brain, Synaptosomes (PMID 38108610)
- Pramipexole inhibits the reaction [amyloid beta-protein (1-42) results in increased lipid oxidation], in Hippocampus (PMID 35868426)
- Pramipexole inhibits the reaction [[amyloid beta-protein (1-42) results in increased lipid oxidation] which results in increased abundance of Thiobarbituric Acid Reactive Substances], in Hippocampus (PMID 35868426)
- alpha-pinene inhibits the reaction [amyloid beta-protein (1-42) affects memory] (PMID 35174932)
- amyloid beta-protein (1-42) affects memory (PMID 34111468, 35174932)
- amyloid beta-protein (1-42) affects memory, in Hippocampus (PMID 36474082)
- Donepezil inhibits the reaction [amyloid beta-protein (1-42) affects memory], in Hippocampus (PMID 36474082)
- Kai-Xin-San inhibits the reaction [amyloid beta-protein (1-42) affects memory], in Hippocampus (PMID 36474082)
- Linoleic Acid inhibits the reaction [amyloid beta-protein (1-42) affects memory] (PMID 34111468)
- amyloid beta-protein (1-42) results in increased mitochondrial depolarization, in Hippocampus, Neurons, Cells, Cultured, Mitochondria (PMID 34752757)
- honokiol inhibits the reaction [amyloid beta-protein (1-42) results in increased mitochondrial depolarization], in Hippocampus, Neurons, Cells, Cultured, Mitochondria (PMID 34752757)
- SIRT3 protein affects the reaction [honokiol inhibits the reaction [amyloid beta-protein (1-42) results in increased mitochondrial depolarization]], in Hippocampus, Neurons, Cells, Cultured, Mitochondria (PMID 34752757)
- Acetylcarnitine inhibits the reaction [amyloid beta-protein (1-42) results in increased mitochondrion], in Hippocampus, Neurons, Cells, Cultured, Mitochondria (PMID 34164711)
- amyloid beta-protein (1-42) results in increased mitochondrion, in Hippocampus, Neurons, Cells, Cultured, Mitochondria (PMID 34164711)
- propionylcarnitine inhibits the reaction [amyloid beta-protein (1-42) results in increased mitochondrion], in Hippocampus, Neurons, Cells, Cultured, Mitochondria (PMID 34164711)
- Acetylcarnitine inhibits the reaction [amyloid beta-protein (1-42) affects mitochondrion distribution], in Hippocampus, Neurons, Cells, Cultured, Mitochondria (PMID 34164711)
- amyloid beta-protein (1-42) affects mitochondrion distribution, in Hippocampus, Neurons, Cells, Cultured, Mitochondria (PMID 34164711)
- Acetylcarnitine inhibits the reaction [amyloid beta-protein (1-42) affects mitochondrion organization], in Hippocampus, Neurons, Cells, Cultured, Mitochondria (PMID 34164711)
- amyloid beta-protein (1-42) affects mitochondrion organization, in Hippocampus, Neurons, Cells, Cultured, Mitochondria (PMID 34164711)
- Carnitine inhibits the reaction [amyloid beta-protein (1-42) affects mitochondrion organization], in Hippocampus, Neurons, Cells, Cultured, Mitochondria (PMID 34164711)
- propionylcarnitine inhibits the reaction [amyloid beta-protein (1-42) affects mitochondrion organization], in Hippocampus, Neurons, Cells, Cultured, Mitochondria (PMID 34164711)
- amyloid beta-protein (1-42) results in increased necrotic cell death, in Hippocampus, Neurons, Cells, Cultured (PMID 34164711)
- amyloid beta-protein (1-42) results in increased negative regulation of mitochondrial membrane potential, in Hippocampus, Mitochondria (PMID 35868426)
- Pramipexole inhibits the reaction [amyloid beta-protein (1-42) results in increased negative regulation of mitochondrial membrane potential], in Hippocampus, Mitochondria (PMID 35868426)
- amyloid beta-protein (1-42) results in increased neuron death, in CA1 Region, Hippocampal, Pyramidal Cells (PMID 34111468)
- Linoleic Acid inhibits the reaction [amyloid beta-protein (1-42) results in increased neuron death], in CA1 Region, Hippocampal, Pyramidal Cells (PMID 34111468)
- alpha-pinene inhibits the reaction [[amyloid beta-protein (1-42) affects nitric oxide metabolic process] which results in increased abundance of Nitric Oxide], in Hippocampus (PMID 35174932)
- amyloid beta-protein (1-42) affects nitric oxide metabolic process, in Hippocampus (PMID 34111468, 35174932)
- [amyloid beta-protein (1-42) affects nitric oxide metabolic process] which results in increased abundance of Nitric Oxide, in Hippocampus (PMID 34111468, 35174932)
- Linoleic Acid inhibits the reaction [[amyloid beta-protein (1-42) affects nitric oxide metabolic process] which results in increased abundance of Nitric Oxide], in Hippocampus (PMID 34111468)
- amyloid beta-protein (1-42) results in increased positive regulation of reactive oxygen species biosynthetic process, in Hippocampus, Mitochondria (PMID 35868426)
- Pramipexole inhibits the reaction [amyloid beta-protein (1-42) results in increased positive regulation of reactive oxygen species biosynthetic process], in Hippocampus, Mitochondria (PMID 35868426)
- amyloid beta-protein (1-42) results in increased positive regulation of release of cytochrome c from mitochondria, in Hippocampus, Mitochondria (PMID 35868426)
- Pramipexole inhibits the reaction [amyloid beta-protein (1-42) results in increased positive regulation of release of cytochrome c from mitochondria], in Hippocampus, Mitochondria (PMID 35868426)
- amyloid beta-protein (1-42) results in decreased protein lipidation, in Hippocampus, Neurons, Cells, Cultured (PMID 34752757)
- honokiol inhibits the reaction [amyloid beta-protein (1-42) results in decreased protein lipidation], in Hippocampus, Neurons, Cells, Cultured (PMID 34752757)
- SIRT3 protein affects the reaction [honokiol inhibits the reaction [amyloid beta-protein (1-42) results in decreased protein lipidation]], in Hippocampus, Neurons, Cells, Cultured (PMID 34752757)
- amyloid beta-protein (1-42) results in increased protein localization to mitochondrion, in Hippocampus, Mitochondria (PMID 35868426)
- [amyloid beta-protein (1-42) results in increased protein localization to mitochondrion] which affects the localization of BAX protein, in Hippocampus, Mitochondria (PMID 35868426)
- [amyloid beta-protein (1-42) results in increased protein localization to mitochondrion] which affects the localization of DNM1L protein, in Hippocampus, Mitochondria (PMID 35868426)
- Pramipexole inhibits the reaction [amyloid beta-protein (1-42) results in increased protein localization to mitochondrion], in Hippocampus, Mitochondria (PMID 35868426)
- Pramipexole inhibits the reaction [[amyloid beta-protein (1-42) results in increased protein localization to mitochondrion] which affects the localization of BAX protein], in Hippocampus, Mitochondria (PMID 35868426)
- Pramipexole inhibits the reaction [[amyloid beta-protein (1-42) results in increased protein localization to mitochondrion] which affects the localization of DNM1L protein], in Hippocampus, Mitochondria (PMID 35868426)
- amyloid beta-protein (1-42) affects reactive oxygen species metabolic process, in Hippocampus, Neurons, Cells, Cultured (PMID 34752757)
- [amyloid beta-protein (1-42) affects reactive oxygen species metabolic process] which results in increased abundance of Reactive Oxygen Species, in Hippocampus, Neurons, Cells, Cultured (PMID 34752757)
- honokiol inhibits the reaction [[amyloid beta-protein (1-42) affects reactive oxygen species metabolic process] which results in increased abundance of Reactive Oxygen Species], in Hippocampus, Neurons, Cells, Cultured (PMID 34752757)
- SIRT3 protein affects the reaction [honokiol inhibits the reaction [[amyloid beta-protein (1-42) affects reactive oxygen species metabolic process] which results in increased abundance of Reactive Oxygen Species]], in Hippocampus, Neurons, Cells, Cultured (PMID 34752757)
- Acetylcarnitine inhibits the reaction [amyloid beta-protein (1-42) affects regulation of mitochondrial membrane potential], in Hippocampus, Neurons, Cells, Cultured, Mitochondria (PMID 34164711)
- amyloid beta-protein (1-42) affects regulation of mitochondrial membrane potential, in Hippocampus, Neurons, Cells, Cultured, Mitochondria (PMID 34164711)
- Carnitine inhibits the reaction [amyloid beta-protein (1-42) affects regulation of mitochondrial membrane potential], in Hippocampus, Neurons, Cells, Cultured, Mitochondria (PMID 34164711)
- propionylcarnitine inhibits the reaction [amyloid beta-protein (1-42) affects regulation of mitochondrial membrane potential], in Hippocampus, Neurons, Cells, Cultured, Mitochondria (PMID 34164711)
